Relations of Homo sapiens NADK in HumanCyc, through Pathway Commons
These relations were computed from reaction records, so a cited paper may support only one of the underlying steps.

NADK catalyses a step that follows the step catalysed by ATP5F1A [PMID 11594753, 12110673]; ATP5F1B [PMID 11594753, 12110673]; ATP5F1C [PMID 11594753, 12110673]; ATP5F1D [PMID 11594753, 12110673]; ATP5F1E [PMID 11594753, 12110673]; ATP5MC1 [PMID 11594753, 12110673]; ATP5MC2 [PMID 11594753, 12110673]; ATP5MC3 [PMID 11594753, 12110673]; ATP5ME [PMID 11594753, 12110673]; ATP5MF [PMID 11594753, 12110673]; ATP5MG [PMID 11594753, 12110673]; ATP5PB [PMID 11594753, 12110673]; ATP5PD [PMID 11594753, 12110673]; ATP5PF [PMID 11594753, 12110673]; ATP5PO [PMID 11594753, 12110673]; ATP6V0A1 [PMID 9572882, 9916796, 10888887, 11594753, 18157129, 18632794 and 1 more]; ATP6V0B [PMID 9572882, 9916796, 10888887, 11594753, 18157129, 18632794 and 1 more]; ATP6V0C [PMID 9572882, 9916796, 10888887, 11594753, 18157129, 18632794 and 1 more]; ATP6V0D1 [PMID 9572882, 9916796, 10888887, 11594753, 18157129, 18632794 and 1 more]; ATP6V0E1 [PMID 9572882, 9916796, 10888887, 11594753, 18157129, 18632794 and 1 more]; ATP6V1A [PMID 9572882, 9916796, 10888887, 11594753, 18157129, 18632794 and 1 more]; ATP6V1B2 [PMID 9572882, 9916796, 10888887, 11594753, 18157129, 18632794 and 1 more]; ATP6V1C1 [PMID 9572882, 9916796, 10888887, 11594753, 18157129, 18632794 and 1 more]; ATP6V1D [PMID 9572882, 9916796, 10888887, 11594753, 18157129, 18632794 and 1 more]; ATP6V1E1 [PMID 9572882, 9916796, 10888887, 11594753, 18157129, 18632794 and 1 more].
NADK catalyses a step that follows the step catalysed by ATP6V1F [PMID 9572882, 9916796, 10888887, 11594753, 18157129, 18632794 and 1 more]; ATP6V1G1 [PMID 9572882, 9916796, 10888887, 11594753, 18157129, 18632794 and 1 more]; ATP6V1H [PMID 9572882, 9916796, 10888887, 11594753, 18157129, 18632794 and 1 more]; ATPAF1 [PMID 11594753, 12110673]; ATPAF2 [PMID 11594753, 12110673]; MT-ATP6 [PMID 11594753, 12110673]; MT-ATP8 [PMID 11594753, 12110673]; NMNAT1 [PMID 11027696, 11594753]; NMNAT2 [PMID 11594753, 12359228]; NMNAT3 [PMID 11594753, 17402747]; NOCT [PMID 11594753, 31147539]; NUDT10 [PMID 11594753, 12121577]; NUDT11 [PMID 11594753, 12121577]; NUDT5 [PMID 11594753, 27257257]; PKLR [PMID 1896471, 2040271, 3126495, 11594753, 11960989, 15982340 and 3 more]; PKM [PMID 1854723, 1896471, 2040271, 3126495, 11594753, 11960989 and 4 more]; VDAC1 [PMID 11594753]; VDAC2 [PMID 11594753]; VDAC3 [PMID 11594753]; VPS9D1 [PMID 11594753, 12110673].
NADK catalyses a step that precedes the step catalysed by ADPGK [PMID 11594753, 22219026, 23168256]; ATP5F1A [PMID 11594753, 12110673]; ATP5F1B [PMID 11594753, 12110673]; ATP5F1C [PMID 11594753, 12110673]; ATP5F1D [PMID 11594753, 12110673]; ATP5F1E [PMID 11594753, 12110673]; ATP5MC1 [PMID 11594753, 12110673]; ATP5MC2 [PMID 11594753, 12110673]; ATP5MC3 [PMID 11594753, 12110673]; ATP5ME [PMID 11594753, 12110673]; ATP5MF [PMID 11594753, 12110673]; ATP5MG [PMID 11594753, 12110673]; ATP5PB [PMID 11594753, 12110673]; ATP5PD [PMID 11594753, 12110673]; ATP5PF [PMID 11594753, 12110673]; ATP5PO [PMID 11594753, 12110673]; ATP6V0A1 [PMID 9572882, 9916796, 10888887, 11594753, 18157129, 18632794 and 1 more]; ATP6V0B [PMID 9572882, 9916796, 10888887, 11594753, 18157129, 18632794 and 1 more]; ATP6V0C [PMID 9572882, 9916796, 10888887, 11594753, 18157129, 18632794 and 1 more]; ATP6V0D1 [PMID 9572882, 9916796, 10888887, 11594753, 18157129, 18632794 and 1 more]; ATP6V0E1 [PMID 9572882, 9916796, 10888887, 11594753, 18157129, 18632794 and 1 more]; ATP6V1A [PMID 9572882, 9916796, 10888887, 11594753, 18157129, 18632794 and 1 more]; ATP6V1B2 [PMID 9572882, 9916796, 10888887, 11594753, 18157129, 18632794 and 1 more]; ATP6V1C1 [PMID 9572882, 9916796, 10888887, 11594753, 18157129, 18632794 and 1 more]; ATP6V1D [PMID 9572882, 9916796, 10888887, 11594753, 18157129, 18632794 and 1 more].
NADK catalyses a step that precedes the step catalysed by ATP6V1E1 [PMID 9572882, 9916796, 10888887, 11594753, 18157129, 18632794 and 1 more]; ATP6V1F [PMID 9572882, 9916796, 10888887, 11594753, 18157129, 18632794 and 1 more]; ATP6V1G1 [PMID 9572882, 9916796, 10888887, 11594753, 18157129, 18632794 and 1 more]; ATP6V1H [PMID 9572882, 9916796, 10888887, 11594753, 18157129, 18632794 and 1 more]; ATPAF1 [PMID 11594753, 12110673]; ATPAF2 [PMID 11594753, 12110673]; CYBB [PMID 11594753]; DUOX1 [PMID 11594753, 15677770, 15972824]; DUOX2 [PMID 11594753, 15677770, 15972824]; ENTPD1 [PMID 8529670, 8955160, 11594753]; ENTPD3 [PMID 11594753]; ENTPD8 [PMID 11594753]; MT-ATP6 [PMID 11594753, 12110673]; MT-ATP8 [PMID 11594753, 12110673]; NOCT [PMID 11594753, 31147539]; NOX1 [PMID 11594753]; NOX3 [PMID 11594753]; NOX4 [PMID 11594753]; NOX5 [PMID 11594753]; PKLR [PMID 1896471, 2040271, 3126495, 11594753, 11960989, 15982340 and 3 more]; PKM [PMID 1854723, 1896471, 2040271, 3126495, 11594753, 11960989 and 4 more]; RRM1 [PMID 11594753, 14729598, 16376858]; RRM2 [PMID 11594753, 14729598, 16376858]; RRM2B [PMID 11594753]; VPS9D1 [PMID 11594753, 12110673].